Pathway figure: Altered Bile Acid Profile Associates with Cognitive Impairment in Alzheimer’s Disease – An Emerging Role for Gut Microbiome
Paper: Altered Bile Acid Profile Associates with Cognitive Impairment in Alzheimer’s Disease – An Emerging Role for Gut Microbiome. Siamak MahmoudianDehkordi, et al. Alzheimers Dement. 2019 Jan;15(1):76-92. PMC6487485, F1
Automatic matches of the figure's words to Homo sapiens gene names (unchecked): HSD3B7, CYP27A1, CYP8B1, GCA, CYP7B1

Caption: Regulation of bile acid synthesis by feedback mechanism and bile acid transport through enterohepatic circulation. In the liver the bile acids (CDCA, DCA, LCA, CA) activate FXR that inhibits (via a repressor SHP, not shown here) the rate-limiting enzyme CYP7A1. The bile acids via FXR/SHP also inhibit the influx transporter NTCP; induce BSEP and canalicular bile acid secretion. In the intestine, bile acids, via FXR, inhibit the uptake transporter ASBT, decreasing absorption and increasing basolateral secretion into portal circulation by inducing OSTα & β. Bile acid activated FXR in the intestine also exerts inhibition on CYP7A1 in the liver via FGF19 pathway. At the basolateral membrane of hepatocytes, transporters OSTα & β, and also MRP3 and MRP4, secrete bile acids into the systemic circulation.Abbreviations: ASBT: Apical Sodium-dependent Bile acid Transporters; BSEP: Bile Salt Export Pump; FXR: Farnesoid X Receptor; NTCP: Sodium/Taurocholate Co-transporting Polypeptide; SHP: Small heterodimer partner.
